Pathway figure: Autophagy by glycolysis, lipid metabolism, and glutamine in glioma
Paper: Role of Glycolytic and Glutamine Metabolism Reprogramming on the Proliferation, Invasion, and Apoptosis Resistance through Modulation of Signaling Pathways in Glioblastoma. Cristina Trejo-Solis, et al. Int J Mol Sci. 2023 Dec;24(24). PMC10744281, F4
Automatic matches of the figure's words to Homo sapiens gene names (unchecked): PFKFB3, HMGCR, EGF, AKT1S1, GLS, TSC1, TSC2, RHEB, HK2, MTOR, SPHK1, SIRT1, HIF1A, BCL2, ULK1, FASN, BNIP3, ULK2, ATG10, ATG7, LDHA, TFEB, PGK1

Caption: Regulation of autophagy by glycolysis, lipid metabolism, and glutamine in glioma. Autophagy could be regulated by Hexokinase2 (HK2), which directly binds and inhibits the mammalian target of rapamycin complex1 (mTORC1) leading to autophagy. Phosphofructo-2-kinase/fructose-2,6-biphosphatase3 (PFKFB3) induces autophagy by phosphorylating at 5′AMP-activated protein kinase (AMPK); glyceraldehyde 3-Phosphate dehydrogenase (GA3PDH) inhibits mTOR by binding to Rheb. PGK1 activates Beclin1 and induces autophagy; pyruvate kinase (PMK2) activates autophagy by inhibiting phosphorylation at AKT1 substrate 1 (AKT1S1) a mTORC1 inhibitor. Fatty acid synthase (FASN) inhibits hypoxia-inducible factor-1 α (HIF-1α) and transcription factor EB (TFEB), Ceramide (Ce) induces autophagy by activating at c-Jun N-terminal kinase (JNK)/c-Jun pathway. Omega-3-polyunsaturated fatty acids (ω3-PUFAS) activate at AMPK; Phosphoinositides (3,4,5)triphosphate (PtdIns (3,4,5) P3) activate at mTOR. Hydroxymethylglutaryl-coenzyme A reductase (HMGCR) activates at AMPK. Abbreviations, leucine (leu)Glutamine synthetase, glutamine (Gln), glutamate (Glu), Glutaminase (GLS), Glutamate dehydrogenase (GDH), Glutamine transport via alanine/serine/cysteine transporter 2 (ASCT2), glutathione (GSH), Forkhead box O (FOXO). ↑ activation, ⊥ inhibition. The figure was created with BioRender.com
